Streptozocin
Homo sapiens, Comparative Toxicogenomics Database, MeSH D013311

Interactions in context:
- Streptozocin inhibits the reaction [AKR1B1 protein results in increased phosphorylation of MAPK1 protein] (PMID 25541468)
- Streptozocin inhibits the reaction [AKR1B1 protein results in increased phosphorylation of MAPK3 protein] (PMID 25541468)
- Streptozocin inhibits the reaction [AKR1B1 protein results in increased phosphorylation of MAPK8 protein] (PMID 25541468)
- Streptozocin inhibits the reaction [AKR1B1 protein results in increased phosphorylation of MAPK9 protein] (PMID 25541468)
- ALPK1 protein promotes the reaction [Streptozocin results in decreased secretion of INS1 protein] (PMID 27542954)
- ALPK1 protein promotes the reaction [Streptozocin results in increased abundance of Blood Glucose] (PMID 27542954)
- ALPK1 protein results in increased susceptibility to Streptozocin (PMID 27542954)
- [ALPK1 protein results in increased susceptibility to Streptozocin] which results in decreased expression of PRKG2 mRNA (PMID 27542954)
- [ALPK1 protein results in increased susceptibility to Streptozocin] which results in increased expression of TGFB1 mRNA (PMID 27542954)
- [ALPK1 protein results in increased susceptibility to Streptozocin] which results in increased expression of TGFB1 protein (PMID 27542954)
- APEX1 protein mutant form results in increased susceptibility to Streptozocin (PMID 19470598)
- CAT protein promotes the reaction [SOD2 protein results in decreased susceptibility to Streptozocin] (PMID 15855331)
- SOD2 protein promotes the reaction [CAT protein results in decreased susceptibility to Streptozocin] (PMID 15855331)
- SOD1 protein inhibits the reaction [Streptozocin results in decreased expression of CITED2 mRNA] (PMID 27629361)
- diphenyleneiodonium inhibits the reaction [Streptozocin promotes the reaction [EDN1 protein results in increased chemical synthesis of Inositol 1,4,5-Trisphosphate]] (PMID 20691780)
- Streptozocin promotes the reaction [EDN1 protein results in increased chemical synthesis of Inositol 1,4,5-Trisphosphate] (PMID 20691780)
- SOD1 protein inhibits the reaction [Streptozocin results in decreased expression of ETS1 mRNA] (PMID 27629361)
- HMOX1 protein inhibits the reaction [Streptozocin results in decreased expression of SLC25A19 protein] (PMID 16595661)
- PRDX4 protein inhibits the reaction [Streptozocin results in increased expression of IL1B mRNA] (PMID 20446767)
- INS protein inhibits the reaction [Streptozocin results in decreased expression of NES mRNA] (PMID 19388005)
- Resveratrol inhibits the reaction [Streptozocin inhibits the reaction [INS protein results in increased phosphorylation of INSR protein]] (PMID 25808216)
- Streptozocin inhibits the reaction [INS protein results in increased phosphorylation of INSR protein] (PMID 25808216)
- SOD1 protein inhibits the reaction [Streptozocin results in decreased expression of MEF2C mRNA] (PMID 27629361)
- MGMT protein results in decreased susceptibility to Streptozocin (PMID 16039682)
- SOD1 protein inhibits the reaction [Streptozocin results in increased expression of MIR142 mRNA] (PMID 27629361)
- SOD1 protein inhibits the reaction [Streptozocin results in increased expression of MIR144 mRNA] (PMID 27629361)
- SOD1 protein inhibits the reaction [Streptozocin results in decreased expression of MIR27A mRNA] (PMID 27629361)
- SOD1 protein inhibits the reaction [Streptozocin results in decreased expression of MIR322 mRNA] (PMID 27629361)
- SOD1 protein inhibits the reaction [Streptozocin results in increased expression of MIR448 mRNA] (PMID 27629361)
- PRDX4 protein inhibits the reaction [Streptozocin results in increased expression of MMP2 mRNA] (PMID 20446767)
- PRDX4 protein inhibits the reaction [Streptozocin results in increased expression of MMP3 mRNA] (PMID 20446767)
- PRDX4 protein inhibits the reaction [Streptozocin results in increased expression of MMP7 mRNA] (PMID 20446767)
- PRDX4 protein inhibits the reaction [Streptozocin results in increased expression of MMP9 mRNA] (PMID 20446767)
- Streptozocin binds to and results in decreased activity of OGA protein (PMID 18721751)
- PRDX4 protein inhibits the reaction [Streptozocin results in decreased expression of PRDX1 mRNA] (PMID 20446767)
- PRDX4 protein inhibits the reaction [Streptozocin results in decreased expression of PRDX2 mRNA] (PMID 20446767)
- PRDX4 protein inhibits the reaction [Streptozocin results in decreased expression of PRDX3 mRNA] (PMID 20446767)
- PRDX4 protein inhibits the reaction [Streptozocin results in decreased expression of PRDX4 mRNA] (PMID 20446767, 20446767)
- PRDX4 protein inhibits the reaction [Streptozocin results in decreased expression of PRDX5 mRNA] (PMID 20446767)
- PRDX4 protein inhibits the reaction [Streptozocin results in decreased expression of PRDX6 mRNA] (PMID 20446767)
- PRDX4 protein inhibits the reaction [Streptozocin results in increased expression of TNF mRNA] (PMID 20446767)
- TNF protein inhibits the reaction [Streptozocin results in increased expression of RELA mRNA] (PMID 20446767)
- SOD1 protein inhibits the reaction [Streptozocin results in decreased expression of SMAD4 mRNA] (PMID 27629361)
- SOD1 protein inhibits the reaction [Streptozocin results in decreased expression of ZEB2 mRNA] (PMID 27629361)
- SOD2 protein results in decreased susceptibility to Streptozocin (PMID 15855331)
- TNF protein inhibits the reaction [Streptozocin results in increased expression of TLR3 mRNA] (PMID 20446767)
- TNF protein inhibits the reaction [Streptozocin results in increased expression of TLR4 mRNA] (PMID 20446767)
- TNF protein inhibits the reaction [Streptozocin results in increased expression of TNF mRNA] (PMID 20446767, 20446767)
- TNF protein inhibits the reaction [Streptozocin results in increased expression of TNFRSF1B mRNA] (PMID 20446767)

Effects on cell and tissue processes:
- [INS protein co-treated with Streptozocin] results in decreased aconitate hydratase activity, in Cerebral Cortex, Mitochondria (PMID 22940631)
- [INS protein co-treated with Streptozocin] results in decreased aconitate hydratase activity, in Hippocampus, Mitochondria (PMID 22940631)
- Resveratrol inhibits the reaction [Streptozocin inhibits the reaction [INS protein results in increased activation of protein kinase B activity]], in Muscle, Skeletal (PMID 25808216)
- Streptozocin inhibits the reaction [INS protein results in increased activation of protein kinase B activity], in Liver (PMID 25808216)
- INS protein inhibits the reaction [Streptozocin results in increased apoptotic process], in Kidney (PMID 15056984)
- PRDX4 protein inhibits the reaction [Streptozocin results in increased apoptotic process], in Insulin-Secreting Cells (PMID 20446767)
- [INS protein co-treated with Streptozocin] results in decreased ATP biosynthetic process, in Hippocampus, Mitochondria (PMID 22940631)
- [INS protein co-treated with Streptozocin] results in decreased glutathione biosynthetic process, in Cerebral Cortex, Mitochondria (PMID 22940631)
- [INS protein co-treated with Streptozocin] results in decreased glutathione biosynthetic process, in Hippocampus, Mitochondria (PMID 22940631)
- [Streptozocin co-treated with INS protein] results in decreased glutathione peroxidase activity, in Hippocampus, Mitochondria (PMID 22940631)
- [INS protein co-treated with Streptozocin] results in increased lipid catabolic process, in Hippocampus, Mitochondria (PMID 22940631)
- [INS protein co-treated with Streptozocin] results in increased lipid catabolic process, in Cerebral Cortex, Mitochondria (PMID 22940631)
- 1-Deoxynojirimycin inhibits the reaction [Streptozocin results in increased lipid oxidation], in Liver, Cell Line, Transformed (PMID 25446853)
- Polysaccharides inhibits the reaction [Streptozocin results in increased lipid oxidation], in Liver, Cell Line, Transformed (PMID 25446853)
- Streptozocin results in increased lipid oxidation, in Liver, Cell Line, Transformed (PMID 25446853)
- 1-Deoxynojirimycin inhibits the reaction [Streptozocin results in increased positive regulation of cell death], in Liver, Cell Line, Transformed (PMID 25446853)
- Polysaccharides inhibits the reaction [Streptozocin results in increased positive regulation of cell death], in Liver, Cell Line, Transformed (PMID 25446853)
- Streptozocin results in increased positive regulation of cell death, in Liver, Cell Line, Transformed (PMID 25446853)
- [ALPK1 protein results in increased susceptibility to Streptozocin] which results in increased positive regulation of renin secretion into blood stream, in Serum (PMID 27542954)
- INS protein promotes the reaction [Streptozocin affects regulation of mitochondrial membrane potential], in Hippocampus, Mitochondria (PMID 22940631)
- PRDX4 protein inhibits the reaction [Streptozocin results in increased response to oxidative stress], in Insulin-Secreting Cells (PMID 20446767)
- [INS protein co-treated with Streptozocin] results in increased vitamin E biosynthetic process, in Hippocampus, Mitochondria (PMID 22940631)
- INS protein promotes the reaction [Streptozocin results in increased vitamin E biosynthetic process], in Cerebral Cortex, Mitochondria (PMID 22940631)
